OptFlux repository model iRR1083: Citrate Cycle  TCA
Organism: Salmonella enterica subsp. enterica serovar Typhimurium str. LT2
13 reactions and 27 genes.

- FADH2 + Ubiquinone 8 ⇌ FAD + Ubiquinol 8 in the cytosol. succinate dehyrdogenase, encoded by sdhC [STM0732] and sdhD [STM0733] and sdhA [STM0734] and sdhB [STM0735].
- Citrate ⇌ cis Aconitate + H2O in the cytosol. aconitase half reaction A Citrate hydro lyase (EC 4.2.1.3), encoded by acnB [STM0158] or acnA [STM1712].
- cis Aconitate + H2O ⇌ Isocitrate in the cytosol. aconitase half reaction B Isocitrate hydro lyase (EC 4.2.1.3), encoded by acnA [STM1712] or acnB [STM0158].
- Isocitrate + NADP+ ⇌ 2 Oxoglutarate + CO2 + Nicotinamide adenine dinucleotide phosphate reduced in the cytosol. isocitrate dehydrogenase NADP (EC 1.1.1.42), encoded by icdA [STM1238].
- 2 Oxoglutarate + CoA + NAD+ → CO2 + Nicotinamide adenine dinucleotide reduced + Succinyl CoA in the cytosol. 2 oxoglutarate dehydrogenase, encoded by lpdA [STM0154] and sucA [STM0736] and sucB [STM0737].
- ATP + CoA + Succinate ⇌ ADP + Phosphate + Succinyl CoA in the cytosol. succinyl CoA synthetase ADP forming (EC 6.2.1.5), encoded by sucC [STM0738] and sucD [STM0739].
- Citrate → Acetate + Oxaloacetate in the cytosol. Citrate lyase (EC 4.1.3.6), encoded by (citD2 [STM0059] and citE2 [STM0060] and citF2 [STM0061]) or (citF [STM0621] and citE [STM0622] and citD [STM0623]).
- Acetyl CoA + H2O + Oxaloacetate → Citrate + CoA + H in the cytosol. citrate synthase (EC 2.3.3.1, 2.3.3.16, 2.3.3.3), encoded by gltA [STM0730].
- L Malate + NAD+ ⇌ H + Nicotinamide adenine dinucleotide reduced + Oxaloacetate in the cytosol. malate dehydrogenase (EC 1.1.1.37), encoded by mdh [STM3359].
- Fumarate + Menaquinol 8 → Menaquinone 8 + Succinate in the cytosol. fumarate reductase (EC 1.3.99.1), encoded by frdD [STM4340] and frdC [STM4341] and frdB [STM4342] and frdA [STM4343].
- FAD + Succinate → FADH2 + Fumarate in the cytosol. succinate dehydrogenase (EC 1.3.99.1), encoded by sdhC [STM0732] and sdhD [STM0733] and sdhA [STM0734] and sdhB [STM0735].
- 2 Demethylmenaquinol 8 + Fumarate → 2 Demethylmenaquinone 8 + Succinate in the cytosol. fumarate reductase (EC 1.3.99.1), encoded by frdD [STM4340] and frdC [STM4341] and frdB [STM4342] and frdA [STM4343].
- Fumarate + H2O ⇌ L Malate in the cytosol. fumarase (EC 4.2.1.2), encoded by fumA [STM1468] or fumB [STM4300] or fumC [STM1469].